LRRK2 (leucine rich repeat kinase 2)
Homo sapiens, PhosphoSitePlus kinase-substrate dataset

Notation: residue and position, then seven residues on each side, with modifiable residues in lower case

Substrates (23):
- MAP3K5 (mitogen-activated protein kinase kinase kinase 5): T838 GINPCTEtFTGtLQY in Pkinase (in vivo); T825 LKIsDFGtSkRLAGI in Pkinase (in vivo and in vitro)
- MAPT (microtubule associated protein tau): T231 KKVAVVRtPPKsPss (in vitro); T263 VKskIGstENLkHQP in Tubulin-binding (in vitro); T153 DGKtKIAtPRGAAPP (in vivo and in vitro); T149 AKGADGKtKIAtPRG (in vivo and in vitro); T169 QkGQANAtRIPAktP (in vitro); T181 ktPPAPktPPssGEP (in vitro); T212 tPGsRsRtPsLPtPP (in vitro); T205 ssPGsPGtPGsRsRt (in vitro)
- AP2M1 (adaptor related protein complex 2 subunit mu 1): T156 SQItsQVtGQIGWRR (in vivo and in vitro)
- DNAJC6 (DnaJ heat shock protein family (Hsp40) member C6): S570 sATstSAsPtLRVGE (in vitro)
- RAB8A (RAB8A, member RAS oncogene family): T72 AGQERFRtITTAyyR in Ras (in vivo and in vitro)
- MSN (moesin): T558 LGRDKyKtLRQIRQG in ERM_C (in vitro)
- HDAC3 (histone deacetylase 3): S424 DHDNDKEsDVEI___ (in vivo)
- RPS11 (ribosomal protein S11): T28 kRVLLGEtGkEkLPR in Ribosomal_S17_N (in vitro); T46 NIGLGFktPkEAIEG in Ribosomal_S17_N (in vitro); T54 PkEAIEGtyIDkkCP in Ribosomal_S17_N (in vitro)
- LRRK2 (leucine rich repeat kinase 2): T2031 CCRMGIKtsEGtPGF in Pkinase (in vitro); T424 ASANALStLLEQNVN (in vitro); T1967 QQDKASLtRtLQHRI in Pkinase (in vitro); Y1485 GFPAIRDyHFVNAtE (in vitro); Y1402 FAGREEFystHPHFM in Roc (in vitro); S1853 PRLtIPIsQIAPDLI (in vitro); T1503 ALAKLRKtIINEsLN (in vivo and in vitro); S955 RKRKILssDDsLRSs (in vivo); S1292 PNEMGKLsKIWDLPL in LRR_4 (in vivo and in vitro); T1404 GREEFystHPHFMtQ in Roc (in vitro); S973 SHMRHsDsIssLAsE (in vivo); T838 KQtNIAstLARMVIR (in vitro); S1457 VGtHLDVsDEKQRKA (in vitro); T1491 DyHFVNAtEESDALA (in vitro); S1443 FNIKARAsssPVILV in Roc (in vitro); T1470 KACMsKItKELLNKR (in vitro); T1343 KLMIVGNtGsGKttL in Roc (in vitro); T1969 DKASLtRtLQHRIAL in Pkinase (in vitro); S1253 RVEKLHLsHNKLKEI in LRR_4 (in vitro); S1345 MIVGNtGsGKttLLQ in Roc (in vitro); S935 NLQRHsNsLGPIFDH (in vivo and in vitro); S2032 CRMGIKtsEGtPGFR in Pkinase (in vitro); S1913 KIFNKHtsLRLLRQE in Pkinase (in vitro); S1444 NIKARAsssPVILVG in Roc (in vitro); T2524 LAEKMRRtSVE____ (in vitro); T776 QDVRKALtISIGKGD (in vitro); T1452 sPVILVGtHLDVsDE in Roc (in vitro); S1283 SYNLELRsFPNEMGK in LRR_4 (in vitro); T1368 DLGMQSAtVGIDVKD in Roc (in vitro); T1410 stHPHFMtQRALYLA in Roc (in vivo and in vitro); T1612 KIMAQILtVKVEGCP in COR (in vitro); S1403 AGREEFystHPHFMt in Roc (in vitro); S910 LVKKKsNsIsVGEFY (in vivo); S1467 KQRKACMsKItKELL (in vitro); T1849 NPDQPRLtIPIsQIA (in vitro); T1357 LLQQLMKtKKSDLGM in Roc (in vitro); S2257 CNSFSKQsKQKNFLL (in vitro); T524 PEESREDtEFHHKLN (in vitro); T2483 NRKNTEGtQKQKEIQ (in vitro); T1912 VKIFNKHtsLRLLRQ in Pkinase (in vitro); T1348 GNtGsGKttLLQQLM in Roc (in vitro); S1124 NkISGICsPLRLkEL (in vitro); T833 tSNLRKQtNIAstLA (in vitro); S5 ___MAsGsCQGCEED (in vitro); Y1332 RLKKAVPyNRMKLMI (in vitro); T2035 GIKtsEGtPGFRAPE in Pkinase (in vitro); S1445 IKARAsssPVILVGt in Roc (in vitro); S1647 KFPKNYMsQYFKLLE in COR (in vitro); S1508 RKtIINEsLNFKIRD (in vitro); T826 GPLFPDKtSNLRKQt (in vitro); S1536 ELEKIILsERKNVPI in COR (in vitro); S3 _____MAsGsCQGCE (in vitro)
- RAB5B (RAB5B, member RAS oncogene family): T6 __MTSRStARPNGQP (in vivo and in vitro)
- TP53 (tumor protein p53): T377 kskkGQstsRHkkLM (in vivo and in vitro); T304 HELPPGStkRALPNN (in vivo and in vitro)
- SQSTM1 (sequestosome 1): T138 CNGPVVGtRYkCsVC in ZZ (in vivo and in vitro)
- EZR (ezrin): T567 QGRDkyKtLRQIRQG in ERM_C (in vitro)
- FZD3 (frizzled class receptor 3): T598 RSRDGRYtPCSYRGM (in vivo)
- DNM1L (dynamin 1L): T595 NWRGMLktSkAEELL (in vivo and in vitro)
- AKT1 (AKT serine/threonine kinase 1): S473 RPHFPQFsysAsGtA in Pkinase_C (in vivo and in vitro)
- RAB10 (RAB10, member RAS oncogene family): T73 AGQERFHtITtsYYR in Ras (in vivo and in vitro)
- SNAPIN (SNAP associated protein): T117 NHsVAKEtARRRAML (in vivo and in vitro)
- LARS1 (leucyl-tRNA synthetase 1): T293 NIFLVAAtLRPETMF in tRNA-synt_1 (in vivo and in vitro)
- RPS15 (ribosomal protein S15): T136 GRPGIGAtHssRFIP (in vivo and in vitro)
- APP (amyloid beta precursor protein): T743 VEVDAAVtPEERHLS in APP_amyloid (in vivo and in vitro)
- NSF (N-ethylmaleimide sensitive factor, vesicle fusing ATPase): T645 RKLLIIGtTSRKDVL in AAA (in vitro)
- RDX (radixin): T564 AGRDKyKtLRQIRQG in ERM_C (in vitro)
